# FBXL2
Type: protein
Organism: Homo sapiens
Identifier: Q9UKC9
Protein name: F-box/LRR-repeat protein 2

Targets:
FBXL2 up-regulates the activity of Cullin 1-RBX1-Skp1 (complex) by binding. PMID 22024926, PMID 22323446, PMID 26037928
FBXL2 up-regulates Cullin 3-RBX1-Skp1 (complex) by binding. PMID 23604317
FBXL2 destabilizes AURKB by binding. PMID 23370391
FBXL2 destabilizes CCND2 by binding. PMID 22323446
FBXL2 destabilizes CCND3 by binding. PMID 22024926
FBXL2 destabilizes NLRP3 by binding at Trp73. PMID 26037928
FBXL2 destabilizes PIK3R2 by binding. PMID 23604317